Pleiotropic functions of EAPII/TTRAP/TDP2.
Pleiotropic functions of EAPII/TTRAP/TDP2. Chunyang Li, et al. Cell Cycle. 2011 Oct 1;10(19):3274-3283. PMC3233625, Figure 3

Model of EAPII-mediated signal transduction: (1) EAPII negatively modulates TNFα signaling; (2) EAPII facilitates or represses the JNK-mediated apoptosis pathway, depending on the genotype of DJ-1 protein; (3) EAPII activates MAPK-ERK signaling; and (4) EAPII negatively modulates Nodal signaling through Smad3 association.

Possible Homo sapiens genes, matched automatically to the figure's text: CD40, SMAD2, SMAD3
